(2R,4S)-2-methyl-2,3,3,4-tetrahydroxytetrahydrofuran (cpd37289) in ModelSEED biochemistry

formula C5H10O5, charge 0, mass 150.13; SMILES C[C@@]1(O)OC[C@H](O)C1(O)O; InChIKey BVIYGXUQVXBHQS-IUYQGCFVSA-N

Synonyms: (2R,4S)-2-methyldihydrofuran-2,3,3,4(2H)-tetrol; (2R,4S)-2-methyloxolane-2,3,3,4-tetrol; (2R,4S)-2-methyltetrahydrofuran-2,3,3,4-tetrol; (R)-THMF; AI-2 (salmonella); autoinducer 2 (salmonella)

MetaCyc CPD-10774; ChEBI 44800

Formed in:
- (2R,4S)-2-methyl-2,3,3,4-tetrahydroxytetrahydrofuran [inside] <=> (2R,4S)-2-methyl-2,3,3,4-tetrahydroxytetrahydrofuran [outside] (rxn29185)
- H2O [inside] + ATP [inside] + (2R,4S)-2-methyl-2,3,3,4-tetrahydroxytetrahydrofuran [outside] => ADP [inside] + Phosphate [inside] + H+ [inside] + (2R,4S)-2-methyl-2,3,3,4-tetrahydroxytetrahydrofuran [inside] (rxn29186, EC 7.6.2.l)
Consumed in:
- (2R,4S)-2-methyl-2,3,3,4-tetrahydroxytetrahydrofuran => H2O + (2R,4S)-2-methyl-2,4-dihydroxydihydrofuran-3-one (rxn20808)
- (2R,4S)-2-methyl-2,3,3,4-tetrahydroxytetrahydrofuran => H2O + 4-5-dihydroxy-2-3-pentanedione (rxn46114)